Ankrah2021 - Genome scale metabolic model of Drosophila gut microbe Acetobacter pomorum (BioModels MODEL2002040003): Demand reaction
Organism: Acetobacter pomorum
2 reactions.

Boundary reactions, cytoplasm, enters the system: apoprotein; 1-Aminopropan-2-ol.